ptprfb (ZFIN:ZDB-GENE-060503-530)
GO-CAM causal activity model. Organism: Danio rerio.

Annotated activities:
- ptprfb acts causally upstream of or within sensory neuron axon guidance [genetic interaction: PMID 22326027]